GCN1 (SGD:S000003163)
GO-CAM causal activity model. Organism: Saccharomyces cerevisiae S288C.

Annotated activities:
- GCN1 acts in regulation of translational elongation [mutant phenotype: PMID 9234705]
- GCN1 has protein kinase regulator activity; input GCN2 [mutant phenotype: PMID 11101534]
Other statements:
- GCN1 (located in cytosol) [direct assay: PMID 9234705]
- GCN1 (located in cytosolic ribosome) [direct assay: PMID 9234705]
- GCN1 (located in mitochondrion) [high throughput direct assay: PMID 14576278]